Compound: N6-Hydroxy-L-lysine
KEGG compound C01028

## Properties
- Formula: C6H14N2O3
- Exact mass: 162.1004
- Mol weight: 162.19

## Reactions
- L-Lysine + Oxygen + NADPH + H+ <=> N6-Hydroxy-L-lysine + NADP+ + H2O (R00448, EC 1.14.13.59)
- Acetyl-CoA + N6-Hydroxy-L-lysine <=> CoA + N6-Acetyl-N6-hydroxy-L-lysine (R03168, EC 2.3.1.102)

## Pathways
- Biosynthesis of various siderophores (map00975)
- Metabolic pathways (map01100)
- Biosynthesis of secondary metabolites (map01110)
- Microbial metabolism in diverse environments (map01120)

## Modules
- Aerobactin biosynthesis, lysine => aerobactin (M00918)

## Cross-references
- PubChem: 4272
- ChEBI: 16570
- 3DMET: B01367
- NIKKAJI: J35.840A
